MCS uncover robust L-threonine biosynthesis subnetwork
Exploiting the pathway structure of metabolism to reveal high-order epistasis. Marcin Imielinski, et al. BMC Syst Biol. 2008;2:40-40. PMC2390508, Figure 4

MCS uncover robust L-threonine biosynthesis subnetwork. 10,655 minimal cut sets discovered using our approach target L-threonine synthesis via this 41 reaction subnetwork of E. coli metabolism. None of these reactions are 1- or 2-essential for L-threonine production, though 7 participate in size 1 or 2 MCS for peptidoglycan and L-methionine production. Though many of these cut sets are complex (i.e. involve 7 or more reactions) they can be intuitively understood as simultaneous attacks on a few distinct pathways that converge on L-threonine (thr-L) synthesis. For ease of presentation, we omit water and proton in the reaction depictions. Please refer to Table 2 for explanation of metabolite and reaction abbreviations. Please refer to the text for further discussion.
